enabled by oip5-as1 Drer
Organism: Danio rerio
Type: Gene Ontology causal activity model
Gene products: oip5-as1

Activities:
1. miRNA binding, enabled by oip5-as1 [sequence similarity: PMID 32457084]